Data on one enzyme class from the literature (BRENDA) (part 8 of 10)

Variants (continued):
- Y172E (site-directed mutagenesis, the mutation leads to drastic reductions in both Pfnek3 tyrosine phosphorylation and catalytic activities); Plasmodium falciparum [Low 2012]
- Y172F (site-directed mutagenesis, the mutation leads to drastic reductions in both Pfnek3 tyrosine phosphorylation and catalytic activities. Reduction in tyrosine autophosphorylation is concomitant with the decrease in kinase activities for the Y117F, Y122F, and Y172F mutants); Plasmodium falciparum [Low 2012]
- Y238D (site-directed mutagenesis, the mutation leads to drastic reductions in both Pfnek3 tyrosine phosphorylation and catalytic activities); Plasmodium falciparum [Low 2012]
- Y238E (site-directed mutagenesis, the mutation leads to drastic reductions in both Pfnek3 tyrosine phosphorylation and catalytic activities); Plasmodium falciparum [Low 2012]
- Y238F (site-directed mutagenesis, inactive mutant); Plasmodium falciparum [Low 2012]
- Y286F (site-directed mutagenesis, inactive mutant); Plasmodium falciparum [Low 2012]
- Y99F (site-directed mutagenesis, the mutation leads to drastic reductions in both Pfnek3 tyrosine phosphorylation and catalytic activities); Plasmodium falciparum [Low 2012]

Subunits:
- alternative splicing results in a 50000 Da alpha and a 40000 Da beta isoform of MEK5; Rattus norvegicus [English 1995]
- domain and sequence motifs of MAPKK isozymes, overview; Oryza sativa [Kumar 2008]
- the D-domain of MKK4 is preceded by a conserved 14-amino acid extension and followed by a 10-amino acid insertion before the about 30-amino acid stretch; Arabidopsis thaliana [Lampard 2014]
- the D-domain of MKK5 is preceded by a conserved 14-amino acid extension and followed by a 10-amino acid insertion before the about 30-amino acid stretch; Arabidopsis thaliana [Lampard 2014]
- the D-domain of MKK7 is located near the N terminus of the protein and is separated from the canonical kinase domain by about 30 amino acids; Arabidopsis thaliana [Lampard 2014]
- the D-domain of MKK9 is located near the N terminus of the protein and is separated from the canonical kinase domain by about 30 amino acids; Arabidopsis thaliana [Lampard 2014]
- the catalytic domain contains 11 subdomains; Homo sapiens [Whitmarsh 2007]
- the enzyme contains a protein kinase domain, residues L73-I331, with 11 highly conserved subdomains, and a subdomain II with an invariable lysine residue responsible for ATP binding; Leishmania mexicana [Kuhn 2005]
- theoretical three-dimensional models of rice MAPKKs and MAPKs build by homology modelling overview; Oryza sativa Indica Group [Wankhede 2013]
- x * 195000, SDS-PAGE; Rattus norvegicus [Xu 1996]
- x * 37000, calculation from nucleotide sequence; Homo sapiens [Moriguchi 1996b]
- x * 37419 , apo npMAP2K4, sequence calculation, x * 37950, npMAP2K4/ANP complex, sequence calculation, x * 39000 , apo npMAP2K4, light scattering, x * 40000, npMAP2K4/ANP complex, light scattering; Homo sapiens [Matsumoto 2012]
- x * 38900, sequence calculation, x * 39000, recombinant enzyme, SDS-PAGE; Leishmania mexicana [Kuhn 2005]
- x * 3895000, calculated from sequence; Populus trichocarpa [Yang 2017]
- x * 39300, calculated from sequence; Zea mays [Chang 2017]
- x * 40745, MKK1b an alternatively spliced form of the MKK1a gene, calculation from nucleotide sequence; Homo sapiens [Seger 1992]
- x * 42000; Oryctolagus cuniculus [Nakielny 1992]
- x * 43330, calculation from nucleotide sequence; Oryctolagus cuniculus [Ashworth 1992]
- x * 43439, MKK1a, calculation from nucleotide sequence; Homo sapiens [Seger 1992]
- x * 44000, calculation from nucleotide sequence; Rattus norvegicus [Otsu 1993]
- x * 44500; Mus musculus [Brott 1993]
- x * 45000; Xenopus laevis [Kosako 1993]
- x * 45000, calculation from nucleotide sequence; Rattus norvegicus [Otsu 1993]
- x * 57523, sequence calculation; Gossypium hirsutum [Wang 2016c]
- x * 62000; Rattus norvegicus [Teo 1995]
- x * 66000, calculation from nucleotide sequence; Schizosaccharomyces pombe [Warbrick 1991]
- x * 69200; Mus musculus [Blank 1996]
- x * 71000; Mus musculus [Blank 1996]
- x * 77500, calculation from nucleotide sequence; Saccharomyces cerevisiae [Boguslawski 1987]

Molecular weight:
- 195000 Da (x * 195000, SDS-PAGE); Rattus norvegicus [Xu 1996]
- 23000 Da (fragment of MAP3K11, Western blot analysis); Mus musculus [Gibbs 2007]
- 37000 Da (x * 37000, calculation from nucleotide sequence); Homo sapiens [Moriguchi 1996b]
- 37950 Da; Homo sapiens [Matsumoto 2012]
- 38900 Da (x * 38900, sequence calculation, x * 39000, recombinant enzyme, SDS-PAGE); Leishmania mexicana [Kuhn 2005]
- 39000 Da; Homo sapiens [Matsumoto 2012]
- 39000 Da (x * 38900, sequence calculation, x * 39000, recombinant enzyme, SDS-PAGE); Leishmania mexicana [Kuhn 2005]
- 40000 Da; Homo sapiens [Matsumoto 2012]
- 40745 Da (x * 40745, MKK1b an alternatively spliced form of the MKK1a gene, calculation from nucleotide sequence); Homo sapiens [Seger 1992]
- 42000 Da (x * 42000); Oryctolagus cuniculus [Nakielny 1992]
- 43330 Da (x * 43330, calculation from nucleotide sequence); Oryctolagus cuniculus [Ashworth 1992]
- 43439 Da (x * 43439, MKK1a, calculation from nucleotide sequence); Homo sapiens [Seger 1992]
- 44000 Da (fragment of MAP3K11, Western blot analysis); Mus musculus [Gibbs 2007]
- 44000 Da (x * 44000, calculation from nucleotide sequence); Rattus norvegicus [Otsu 1993]
- 44500 Da (x * 44500); Mus musculus [Brott 1993]
- 45000 Da (x * 45000); Xenopus laevis [Kosako 1993]
- 45000 Da (x * 45000, calculation from nucleotide sequence); Rattus norvegicus [Otsu 1993]
- 47940 Da (sequence analysis); Homo sapiens [Michael 2006]
- 57523 Da; Gossypium hirsutum [Wang 2016c]
- 60000 Da (fragment of MAP3K11 in epididymal sperm, Western blot analysis); Mus musculus [Gibbs 2007]
- 62000 Da (x * 62000); Rattus norvegicus [Teo 1995]
- 66000 Da (x * 66000, calculation from nucleotide sequence); Schizosaccharomyces pombe [Warbrick 1991]
- 69200 Da (x * 69200); Mus musculus [Blank 1996]
- 70000 Da (fragment of MAP3K11, Western blot analysis); Mus musculus [Gibbs 2007]
- 71000 Da (x * 71000); Mus musculus [Blank 1996]
- 77500 Da (x * 77500, calculation from nucleotide sequence); Saccharomyces cerevisiae [Boguslawski 1987]
- 93000 Da (MAP3K11 in somatic tissue, Western blot analysis); Mus musculus [Gibbs 2007]

pH optimum:
- 7 (assay at); Homo sapiens [Zheng 2012]
- 7.2 (assay at); Mus musculus, Plasmodium falciparum [Kang 2008, Low 2012]
- 7.4 (assay at); Mus musculus [Spicer 2007]
- 7.5 (assay at); Arabidopsis thaliana [Xing 2015]

Temperature optimum:
- 22 °C (assay at room temperature); Arabidopsis thaliana [Xing 2015]
- 25 °C (assay at); Homo sapiens [Zheng 2012]
- 30 °C (assay at); Mus musculus, Plasmodium falciparum [Kang 2008, Low 2012]
- 37 °C (assay at); Mus musculus [Spicer 2007]
- 37 °C (in vivo assay at); Rattus norvegicus [Atwal 2003]
- 40 °C; Leishmania mexicana [Kuhn 2005]

pI:
- 5.84 (sequence calculation); Gossypium hirsutum [Wang 2016c]
- 7.4 (sequence calculation); Leishmania mexicana [Kuhn 2005]
- 9.3 (calculated from sequence); Populus trichocarpa [Yang 2017]

Thermal stability:
- 40.8 °C (melting temperature, wild-type); Homo sapiens [Kinoshita 2017]
- 41.4 °C (melting temperature, mutant C218S); Homo sapiens [Kinoshita 2017]

Stability:
- proteolytic inactivation by anthrax lethal factor; Homo sapiens, Mus musculus [Vitale 2000, Duesbery 1998]

Crystal structure:
- MEK1, to a resolution of 2.8 A; Mus musculus [Spicer 2007]
- mutant C218S, to 1.3 A resolution. The C-terminal region connecting to the DVD domain fits into the elongated groove in the N-lobe of the adjacent molecule and works as a negative regulator, fixing the open-type auto-inhibition form; Homo sapiens [Kinoshita 2017]
- purified recombinant apo MAP2K4-KD or in complex with ANP, 15 mg/ml protein in a solution containing 20 mM Tris-HCl, pH 7.5, 100 mM NaCl, 10% glycerol and 10 mM DTT for the apoenzyme, and 2 mM ANP and MgCl2 additional for the npMAP2K4/ANP complex, mixing with reservoir solution containing 0.2 M ammonium acetate, 22-25% w/v PEG 3350 and 0.1 M HEPESNaOH, pH 7.0, 20°C, X-ray diffraction structure determination and analysis at 3.5 A resolution; Homo sapiens [Matsumoto 2012]

Cloning:
- A549 cells transfected with wild-type or constitutively active MEK1 cDNA, both MEK1 expressions lead to increased SMAD3 expression and ERK phosphorylation; Homo sapiens [Ross 2007]
- bacterial expression; Xenopus laevis [Kosako 1993]
- cloning of cotton group B MAPKK gene GhMKK3, the gene has 6 introns, sequence comparisons and phylogenetic analysis, overexpression in Nicotiana benthamiana, RNA sequencing and quantitative real-time PCR analysis. fusion Transient expression of the GFP-tagged enzyme in Nicotiana benthamiana leaves using Agrobacterium infiltration (agroinfiltration) or transiently transformed into onion epidermal cells using particle bombardment; Gossypium hirsutum [Wang 2016c]
- constitutive active form of MEK1 and siRNA-targeting MEK1 cloned into MSCV-IRES-GFP vector, retrovirally transduced to HSCs and injected into sublethally irradiated RAG2-/- (CD42.2) mice; Mus musculus [Hsu 2007]
- construction of a 35S:MKK3-WT:myc expression cassette, either myc epitope-tagged wild-type MKK3 or constitutively active MKK3 are transiently expressed in Arabidopsis thaliana protoplasts, co-overexpression of MKK3 with MKK7 in ProPR1:GUS transgenic cell line, interaction analysis of MKK3 with group C MAPK kinases by yeast two-hybrid system, MKK3 and MPK7 induce the PR1 promoter, overview; Arabidopsis thaliana [Doczi 2007]
- DMKK4, DNA and amino acid sequence determination; Drosophila melanogaster [Whitmarsh 2007]
- DNA and amino acid sequence determination and analysis, expression of wild-type and mutant GST-fusion enzymes in Escherichia coli, expression of a GFP-tagged enzyme in the null mutant strain, complementation of the null mutant strain by expression of the enzyme from plasmid or by reintegration of the wild-type gene into the genomic DNA locus; Leishmania mexicana [Kuhn 2005]
- expressed in COS7 cells; Mus musculus, Homo sapiens [Moriguchi 1996a]
- expression in COS and 293 cells; Homo sapiens [Wang 1996]
- expression in COS cells; Rattus norvegicus [Wu 1993a]
- expression in Escherichia coli; Homo sapiens [Kinoshita 2017]
- expression in HEK293 cells; Mus musculus [Blank 1996]
- gene At3g21220, semi-quantitative reverse transcription-PCR expression analysis, cloning and expression of the GST-fusion enzyme MKK5 in Escherichia coli strain BL21 codon plus. Recombinant overexpression of DHA-tagged MKK5 under control of the CaMV 35S promoter in either Arabidopsis thaliana Col-0 wild-type plants or mkk5 plants; Arabidopsis thaliana [Xing 2015]
- gene bos5; Botrytis cinerea [Yan 2010]
- gene mapkk1, recombinant plasmid ProkII-ZmMKK1 is transformed into Agrobacterium tumefaciens strain GV3101 and the transformation of Arabidopsis thaliana ecotype Col-0 is performed using the floral dip method to generate enzyme overexpressing transgenic plants, quantitative real time PCR enzyme expression analysis, recombinant expression in Escherichia coli strain TOP10; Zea mays [Cai 2014]
- gene MKK1; Oryza sativa Indica Group [Wankhede 2013]
- gene MKK10-2; Oryza sativa Indica Group [Wankhede 2013]
- gene MKK3; Oryza sativa Indica Group [Wankhede 2013]
- gene Mkk4, expression in ovarian cancer cell line SKOV3ip.1, that lacks endogenous MKK4, leading to a decrease in overt metastatic implants on several tissues and organs; Mus musculus [Whitmarsh 2007]
- gene MKK4, maps to chromosome 17p11.2 and encodes a 399-amino acid protein in humans spans over 120 kb and consists of 11 exons, for identification of the genetic effects of the -1304T>G polymorphism on cancer risk, a meta-analysis composed of the publications evaluating the association between the -1304T>G polymorphism and risk of cancer is performed, overview; Homo sapiens [Geng 2015]
- gene MKK4, real-time RT-PCR expression analysis; Mus musculus [Wang 2012]
- gene MKK4, recombinant expression using a cell type-specific expression system is unique in that it allows activation of MKK signaling in cells exhibiting important generalizable behaviors (e.g., cell division and fate acquisition) without the induction of cell death or additional deleterious phenotypes commonly associated with broad activation of MKKs; Arabidopsis thaliana [Lampard 2014]
- gene MKK5, recombinant expression using a cell type-specific expression system is unique in that it allows activation of MKK signaling in cells exhibiting important generalizable behaviors (e.g., cell division and fate acquisition) without the induction of cell death or additional deleterious phenotypes commonly associated with broad activation of MKKs; Arabidopsis thaliana [Lampard 2014]
- gene MKK6; Oryza sativa Indica Group [Wankhede 2013]
- gene MKK7, real-time RT-PCR expression analysis; Mus musculus [Wang 2012]
- gene MKK7, recombinant expression using a cell type-specific expression system is unique in that it allows activation of MKK signaling in cells exhibiting important generalizable behaviors (e.g., cell division and fate acquisition) without the induction of cell death or additional deleterious phenotypes commonly associated with broad activation of MKKs; Arabidopsis thaliana [Lampard 2014]
- gene MKK9, recombinant expression using a cell type-specific expression system is unique in that it allows activation of MKK signaling in cells exhibiting important generalizable behaviors (e.g., cell division and fate acquisition) without the induction of cell death or additional deleterious phenotypes commonly associated with broad activation of MKKs; Arabidopsis thaliana [Lampard 2014]
- gene OsMKK6, DNA microarray analysis in three constitutively active OsMKK6 overexpressing lines and three wild-type Pusa Basmati (PB1) plants, quantitative RT-PCR expression analysis; Oryza sativa Indica Group [Kumar 2014]
- gene OsMKK6, recombinant expression of enzyme mutant S221E/T227E in transgenic Oryza sativa PB1 plants under the control of constitutive 35S CaMV promoter via transformation into Agrobacterium cells and subsequently into rice; Oryza sativa Indica Group [Kumar 2013]
- gene SMG1 encoding a MKK4 (OsMKK4), recombinant enzyme expression of wild-type and smg1-1 and smg1-2 mutants in leaves of Nicotiana benthamiana via transfection with Agrobacterium tumefaciens strain EHA105; Oryza sativa Japonica Group [Duan 2014]
- gene Tb927.10.5270, recombinant expression of MKK5 wild-type and mutant in Escherichia coli strain BL21; Trypanosoma brucei brucei [Jensen 2011]
- gene Tb927.3.4860, recombinant expression of His-tagged MKK1 wild-type and mutants in Escherichia coli strain BL21; Trypanosoma brucei brucei [Jensen 2011]
- genes mkk1 and mkk2; Arabidopsis thaliana [Qiu 2008]
- HA-MEK1 cloned into pRevTRE, HA-tagged MEK1 expressed in HeLa cells; Homo sapiens [Feinstein 2007]
- isolation of cDNA; Homo sapiens, Rattus norvegicus [Zhou 1995, Otsu 1993, Han 1996, Ellinger-Ziegelbauer 1997]
- isozymes MAPKK 1, DNA and amino acid sequence determination and analysis, quantitative expression analysis: the rice MAPKK isozymes are differentially regulated by cold, heat, salinity and drought stresses, sequence comparison, phylogenetic tree, overview; Oryza sativa [Kumar 2008]
- isozymes MAPKK 10-2, DNA and amino acid sequence determination and analysis, quantitative expression analysis: the rice MAPKK isozymes are differentially regulated by cold, heat, salinity and drought stresses, sequence comparison, phylogenetic tree, overview; Oryza sativa [Kumar 2008]
- isozymes MAPKK 3, DNA and amino acid sequence determination and analysis, quantitative expression analysis: the rice MAPKK isozymes are differentially regulated by cold, heat, salinity and drought stresses, sequence comparison, phylogenetic tree, overview; Oryza sativa [Kumar 2008]
- isozymes MAPKK 4, DNA and amino acid sequence determination and analysis, quantitative expression analysis: the rice MAPKK isozymes are differentially regulated by cold, heat, salinity and drought stresses, sequence comparison, phylogenetic tree, overview; Oryza sativa [Kumar 2008]
- isozymes MAPKK 6, DNA and amino acid sequence determination and analysis, quantitative expression analysis: the rice MAPKK isozymes are differentially regulated by cold, heat, salinity and drought stresses, sequence comparison, phylogenetic tree, overview; Oryza sativa [Kumar 2008]
- MEK1, sequence comparison; Homo sapiens [Ross 2007]
- MKK4 or XMEK2, DNA and amino acid sequence determination; Xenopus laevis [Whitmarsh 2007]
- MKK4, DNA and amino acid sequence determination, the gene is located on chromosome 17; Homo sapiens [Whitmarsh 2007]
- MKK6, DNA and amino acid sequence determination and analysis, expression analysis and phylogenetic tree, recombinant ectopical expression of c-Myc-tagged MKK6a, b, and c in CHSE-214 cells; Salmo salar [Hansen 2008]
- open reading frames of MKK3 cloned into the plant expression vector pRT100 and fused at their C-terminal end to a c-myc epitope. Arabidopsis protoplast transient expression; Arabidopsis thaliana [Doczi 2007]
- overexpression in COS cells; Homo sapiens [Seger 1992]
- phylogenetic tree of kinases derived from the kinase core sequence, overview, expression as GST-fusion protein under control of the galactose-inducible GAL1 promotor in Escherichia coli, determination of 5'-end sequences; Saccharomyces cerevisiae [Zhu 2000]
- recombinant coexpression of His6-tagged constitutively active MEK1 mutant S218E/S222E and GST-MyoD protein; Homo sapiens [Jo 2011]
- recombinant expression of a fusion protein between SIP2 and the N-terminal CFP (SIP2:SCFPN173) in Nicotiana benthamiana epidermis leaves via Agrobacterium tumefaciensmediated transient transformation. Recombinant expression of polyHis- or GST-tagged wild-type and mutant enzymes in Escherichia coli. Real-time PCR expression analysis; Lotus japonicus [Chen 2012]
- recombinant expression of GST-tagged MEK2 mutants in Escherichia coli strain BL21(DE3) and in HEK-293T cells, GST pulldown assay on glutathione resin with recombinantly expressed FLAG-tagged E2 protein; Sus scrofa [Wang 2016a]
- recombinant expression of GST-tagged wild-type and mutant Pfnek3 enzymes in Escherichia coli strain BL21; Plasmodium falciparum [Low 2012]
- subcloned into the pET28b bacterial expression vector and expressed with a 6 x N-terminal His tag, also subcloned into pGEX 4T-3 for bacterial expression as a GST-fusion protein; Homo sapiens [Michael 2006]
- transient overexpression of MEKK-1 in insulin-producing cell lines RIN-5AH and betaTC-6; Homo sapiens [Mokhtari 2008]

Enzyme: EC 2.7.12.2: mitogen-activated protein kinase kinase.

References:
[Zhou 1995] Zhou, G.; Bao, Z.Q.; Dixon, J.E. Components of a new human protein kinase signal transduction pathway (1995), J. Biol. Chem., 270, 12665-12669.
[Moriguchi 1996a] Moriguchi, T.; Toyoshima, F.; Gotoh, Y.; Iwamatsu, A.; et al. Purification and identification of a major activator for p38 from osmotically shocked cells. Activation of mitogen-activated protein kinase kinase 6 by osmotic shock, tumor necrosis factor-alpha, and H2O2 (1996), J. Biol. Chem., 271, 26981-26988.
[Vitale 2000] Vitale, G.; Bernardi, L.; Napolitani, G.; Mock, M.; Montecucco, C. Susceptibility of mitogen-activated protein kinase kinase family members to proteolysis by anthrax lethal factor (2000), Biochem. J., 352, 739-745.
[Boguslawski 1987] Boguslawski, G.; Polazzi, J.O. Complete nucleotide sequence of a gene conferring polymyxin B resistance on yeast: similarity of the predicted polypeptide to protein kinases (1987), Proc. Natl. Acad. Sci. USA, 84, 5848-5852.
[Ashworth 1992] Ashworth, A.; Nakielny, S.; Cohen, P.; Marshall, C. The amino acid sequence of a mammalian MAP kinase kinase (1992), Oncogene, 7, 2555-2556.
[Nakielny 1992] Nakielny, S.; Campbell, D.G.; Cohen, P. MAP kinase kinase from rabbit skeletal muscle. A novel dual specificity enzyme showing homology to yeast protein kinases involved in pheromone-dependent signal transduction (1992), FEBS Lett., 308, 183-189.
[Duesbery 1998] Duesbery, N.S.; Webb, C.P.; Leppla, S.H.; Gordon, V.M.; Klimpel, K.R.; Copeland, T.D.; Ahn, N.G.; Oskarsson, M.K.; Fukasawa, K.; Paull, K.D.; Vande Woude, G.F. Proteolytic inactivation of MAP-kinase-kinase by anthrax lethal factor (1998), Science, 280, 734-737.
[Warbrick 1991] Warbrick, E.; Fantes, P.A. The wis1 protein kinase is a dosage-dependent regulator of mitosis in Schizosaccharomyces pombe (1991), EMBO J., 10, 4291-4299.
[Otsu 1993] Otsu, M.; Terada, Y.; Okayama, H. Isolation of two members of the rat MAP kinase kinase gene family (1993), FEBS Lett., 320, 246-250.
[Wu 1993a] Wu, J.; Harrison, J.K.; Dent, P.; Lynch, K.R.; Weber, M.J.; Sturgill, T.W. Identification and characterization of a new mammalian mitogen-activated protein kinase kinase, MKK2 (1993), Mol. Cell. Biol., 13, 4539-4548.
[Han 1996] Han, J.; Lee, J.D.; Jiang, Y.; Li, Z.; Feng, L.; Ulevitch, R.J. Characterization of the structure and function of a novel MAP kinase kinase (MKK6) (1996), J. Biol. Chem., 271, 2886-2891.
[Moriguchi 1996b] Moriguchi, T.; Kuroyanagi, N.; Yamaguchi, K.; Gotoh, Y.; Irie, K.; Kano, T.; Shirakabe, K.; Muro, Y.; Shibuya, H.; Matsumoto, K.; Nishida, E.; Hagiwara, M. A novel kinase cascade mediated by mitogen-activated protein kinase kinase 6 and MKK3 (1996), J. Biol. Chem., 271, 13675-13679.
[Seger 1992] Seger, R.; Seger, D.; Lozeman, F.J.; Ahn, N.G.; Graves, L.M.; Campbell, J.S.; Ericsson, L.; Harrylock, M.; Jensen, A.M.; Krebs, E.G. Human T-cell mitogen-activated protein kinase kinases are related to yeast signal transduction kinases (1992), J. Biol. Chem., 267, 25628-25631.
[Kosako 1993] Kosako, H.; Nishida, E.; Gotoh, Y. cDNA cloning of MAP kinase kinase reveals kinase cascade pathways in yeasts to vertebrates (1993), EMBO J., 12, 787-794.
[Blank 1996] Blank, J.L.; Gerwins, P.; Elliott, E.M.; Sather, S.; Johnson, G.L. Molecular cloning of mitogen-activated protein/ERK kinase kinases (MEKK) 2 and 3. Regulation of sequential phosphorylation pathways involving mitogen-activated protein kinase and c-Jun kinase (1996), J. Biol. Chem., 271, 5361-5368.
[English 1995] English, J.M.; Vanderbilt, C.A.; Xu, S.; Marcus, S.; Cobb, M.H. Isolation of MEK5 and differential expression of alternatively spliced forms (1995), J. Biol. Chem., 270, 28897-28902.
[Xu 1996] Xu, S.; Robbins, D.J.; Christerson, L.B.; English, J.M.; Vanderbilt, C.A.; Cobb, M.H. Cloning of rat MEK kinase 1 cDNA reveals an endogenous membrane-associated 195-kDa protein with a large regulatory domain (1996), Proc. Natl. Acad. Sci. USA, 93, 5291-5295.
[Brott 1993] Brott, B.K.; Alessandrini, A.; Largaespada, D.A.; Copeland, N.G.; Jenkins, N.A.; Crews, C.M.; Erikson, R.L. MEK2 is a kinase related to MEK1 and is differentially expressed in murine tissues (1993), Cell Growth Differ., 4, 921-929.
[Teo 1995] Teo, M.; Manser, E.; Lim, L. Identification and molecular cloning of a p21cdc42/rac1-activated serine/threonine kinase that is rapidly activated by thrombin in platelets (1995), J. Biol. Chem., 270, 26690-26697.
[Wang 1996] Wang, X.S.; Diener, K.; Jannuzzi, D.; Trollinger, D.; Tan, T.H.; Lichenstein, H.; Zukowski, M.; Yao, Z. Molecular cloning and characterization of a novel protein kinase with a catalytic domain homologous to mitogen-activated protein kinase kinase kinase (1996), J. Biol. Chem., 271, 31607-31611.
[Ellinger-Ziegelbauer 1997] Ellinger-Ziegelbauer, H.; Brown, K.; Kelly, K.; Siebenlist, U. Direct activation of the stress-activated protein kinase (SAPK) and extracellular signal-regulated protein kinase (ERK) pathways by an inducible mitogen-activated protein Kinase/ERK kinase kinase 3 (MEKK) derivative (1997), J. Biol. Chem., 272, 2668-2674.
[Zhu 2000] Zhu, H.; Klemic, J.F.; Chang, S.; Bertone, P.; Casamayor, A.; Klemic, K.G.; Smith, D.; Gerstein, M.; Reed, M.A.; Snyder, M. Analysis of yeast protein kinases using protein chips (2000), Nat. Genet., 26, 283-289.
[Atwal 2003] Atwal, J.K.; Singh, K.K.; Tessier-Lavigne, M.; Miller, F.D.; Kaplan, D.R. Semaphorin 3F antagonizes neurotrophin-induced phosphatidylinositol 3-kinase and mitogen-activated protein kinase kinase signaling: a mechanism for growth cone collapse (2003), J. Neurosci., 23, 7602-7609.
[Kuhn 2005] Kuhn, D.; Wiese, M. LmxPK4, a mitogen-activated protein kinase kinase homologue of Leishmania mexicana with a potential role in parasite differentiation (2005), Mol. Microbiol., 56, 1169-1182.
[Michael 2006] Michael, L.; Swantek, J.; Robinson, M.J. Cloning and expression of human mitogen-activated protein kinase kinase 7gamma1 (2006), Biochem. Biophys. Res. Commun., 341, 679-683.
[Gibbs 2007] Gibbs, G.M.; Bianco, D.M.; Jamsai, D.; Herlihy, A.; Ristevski, S.; Aitken, R.J.; Kretser, D.M.; OBryan, M.K. Cysteine-rich secretory protein 2 binds to mitogen-activated protein kinase kinase kinase 11 in mouse sperm (2007), Biol. Reprod., 77, 108-114.
[Hsu 2007] Hsu, C.L.; Kikuchi, K.; Kondo, M. Activation of mitogen-activated protein kinase kinase (MEK)/extracellular signal regulated kinase (ERK) signaling pathway is involved in myeloid lineage commitment (2007), Blood, 110, 1420-1428.
[Ross 2007] Ross, K.R.; Corey, D.A.; Dunn, J.M.; Kelley, T.J. SMAD3 expression is regulated by mitogen-activated protein kinase kinase-1 in epithelial and smooth muscle cells (2007), Cell. Signal., 19, 923-931.
[Spicer 2007] Spicer, J.A.; Rewcastle, G.W.; Kaufman, M.D.; Black, S.L.; Plummer, M.S.; Denny, W.A.; Quin, J.; Shahripour, A.B.; Barrett, S.D.; Whitehead, C.E.; Milbank, J.B.; Ohren, J.F.; Gowan, R.C.; Omer, C.; Camp, H.S.; Esmaeil, N.; Moore, K.; Sebolt-Leopold, J.S.; Pryzbranowski, S.; Merriman, R.L.; Ortwine, D.F.; Warmus, 4-anilino-5-carboxamido-2-pyridone derivatives as noncompetitive inhibitors of mitogen-activated protein kinase kinase (2007), J. Med. Chem., 50, 5090-5102.
[Feinstein 2007] Feinstein, T.N.; Linstedt, A.D. Mitogen-activated protein kinase kinase 1-dependent Golgi unlinking occurs in G2 phase and promotes the G2/M cell cycle transition (2007), Mol. Biol. Cell, 18, 594-604.
[Whitmarsh 2007] Whitmarsh, A.J.; Davis, R.J. Role of mitogen-activated protein kinase kinase 4 in cancer (2007), Oncogene, 26, 3172-3184.
[Doczi 2007] Doczi, R.; Brader, G.; Pettko-Szandtner, A.; Rajh, I.; Djamei, A.; Pitzschke, A.; Teige, M.; Hirt, H. The Arabidopsis mitogen-activated protein kinase kinase MKK3 is upstream of group C mitogen-activated protein kinases and participates in pathogen signaling (2007), Plant Cell, 19, 3266-3279.
[Mokhtari 2008] Mokhtari, D.; Myers, J.W.; Welsh, N. The MAPK kinase kinase-1 is essential for stress-induced pancreatic islet cell death (2008), Endocrinology, 149, 3046-3053.
[Hansen 2008] Hansen, T.E.; Puntervoll, P.; Seternes, O.M.; J?rgensen, J.B. Atlantic salmon possess three mitogen activated protein kinase kinase 6 paralogs responding differently to stress (2008), FEBS J., 275, 4887-4902.
[Kang 2008] Kang, N.J.; Lee, K.W.; Lee, D.E.; Rogozin, E.A.; Bode, A.M.; Lee, H.J.; Dong, Z. Cocoa procyanidins suppress transformation by inhibiting mitogen-activated protein kinase kinase (2008), J. Biol. Chem., 283, 20664-20673.
[Qiu 2008] Qiu, J.L.; Zhou, L.; Yun, B.W.; Nielsen, H.B.; Fiil, B.K.; Petersen, K.; Mackinlay, J.; Loake, G.J.; Mundy, J.; Morris, P.C. Arabidopsis mitogen-activated protein kinase kinases MKK1 and MKK2 have overlapping functions in defense signaling mediated by MEKK1, MPK4, and MKS1 (2008), Plant Physiol., 148, 212-222.
[Kumar 2008] Kumar, K.; Rao, K.P.; Sharma, P.; Sinha, A.K. Differential regulation of rice mitogen activated protein kinase kinase (MKK) by abiotic stress (2008), Plant Physiol. Biochem., 46, 891-897.
[Zheng 2012] Zheng, L.S.; Zhang, Y.Y.; Wu, J.W.; Wu, Z.; Zhang, Z.Y.; Wang, Z.X. A continuous spectrophotometric assay for mitogen-activated protein kinase kinases (2012), Anal. Biochem., 421, 191-197.
[Matsumoto 2012] Matsumoto, T.; Kinoshita, T.; Kirii, Y.; Tada, T.; Yamano, A. Crystal and solution structures disclose a putative transient state of mitogen-activated protein kinase kinase 4 (2012), Biochem. Biophys. Res. Commun., 425, 195-200.
[Low 2012] Low, H.; Chua, C.S.; Sim, T.-S. Plasmodium falciparum possesses a unique dual-specificity serine/threonine and tyrosine kinase, Pfnek3 (2012), Cell. Mol. Life Sci., 69, 1523-1535.
[Jensen 2011] Jensen, B.C.; Kifer, C.T.; Parsons, M. Trypanosoma brucei: two mitogen activated protein kinase kinases are dispensable for growth and virulence of the bloodstream form (2011), Exp. Parasitol., 128, 250-255.
[Yan 2010] Yan, L.; Yang, Q.; Sundin, G.W.; Li, H.; Ma, Z. The mitogen-activated protein kinase kinase BOS5 is involved in regulating vegetative differentiation and virulence in Botrytis cinerea (2010), Fungal Genet. Biol., 47, 753-760.
[Jo 2011] Jo, C.; Cho, S.J.; Jo, S.A. Mitogen-activated protein kinase kinase 1 (MEK1) stabilizes MyoD through direct phosphorylation at tyrosine 156 during myogenic differentiation (2011), J. Biol. Chem., 286, 18903-18913.
[Wang 2012] Wang, J.; Chen, L.; Ko, C.I.; Zhang, L.; Puga, A.; Xia, Y. Distinct signaling properties of mitogen-activated protein kinase kinases 4 (MKK4) and 7 (MKK7) in embryonic stem cell (ESC) differentiation (2012), J. Biol. Chem., 287, 2787-2797.
[Xing 2015] Xing, Y.; Chen, W.H.; Jia, W.; Zhang, J. Mitogen-activated protein kinase kinase 5 (MKK5)-mediated signalling cascade regulates expression of iron superoxide dismutase gene in Arabidopsis under salinity stress (2015), J. Exp. Bot., 66, 5971-5981.
[Cai 2014] Cai, G.; Wang, G.; Wang, L.; Liu, Y.; Pan, J.; Li, D. A maize mitogen-activated protein kinase kinase, ZmMKK1, positively regulated the salt and drought tolerance in transgenic Arabidopsis (2014), J. Plant Physiol., 171, 1003-1016.
[Wang 2016a] Wang, J.; Chen, S.; Liao, Y.; Zhang, E.; Feng, S.; Yu, S.; Li, L.F.; He, W.R.; Li, Y.; Luo, Y.; Sun, Y.; Zhou, M.; Wang, X.; Munir, M.; Li, S.; Qiu, H.J. Mitogen-activated protein kinase kinase 2 (MEK2), a novel E2-interacting protein, promotes the growth of classical swine fever virus via attenuation of the JAK-STAT signaling pathway (2016), J. Virol., 90, 10271-10283.
[Geng 2015] Geng, P.; Ou, J.; Xie, G.; Li, J.; Zhao, X.; Xiang, L.; Liao, Y.; Wang, N.; Liang, H. Mitogen-activated protein kinase kinase 4 gene polymorphism and cancer risk (2015), Medicine (Baltimore), 94, e0938.
[Wang 2016c] Wang, C.; Lu, W.; He, X.; Wang, F.; Zhou, Y.; Guo, X.; Guo, X. The cotton mitogen-activated protein kinase kinase 3 functions in drought tolerance by regulating stomatal responses and root growth (2016), Plant Cell Physiol., 57, 1629-1642.
[Chen 2012] Chen, T.; Zhu, H.; Ke, D.; Cai, K.; Wang, C.; Gou, H.; Hong, Z.; Zhang, Z. A MAP kinase kinase interacts with SymRK and regulates nodule organogenesis in Lotus japonicus (2012), Plant Cell, 24, 823-838.
[Lampard 2014] Lampard, G.R.; Wengier, D.L.; Bergmann, D.C. Manipulation of mitogen-activated protein kinase kinase signaling in the Arabidopsis stomatal lineage reveals motifs that contribute to protein localization and signaling specificity (2014), Plant Cell, 26, 3358-3371.
[Duan 2014] Duan, P.; Rao, Y.; Zeng, D.; Yang, Y.; Xu, R.; Zhang, B.; Dong, G.; Qian, Q.; Li, Y. SMALL GRAIN 1, which encodes a mitogen-activated protein kinase kinase 4, influences grain size in rice (2014), Plant J., 77, 547-557.
[Kumar 2014] Kumar, K.; Sinha, A.K. Genome-wide transcriptome modulation in rice transgenic lines expressing engineered mitogen activated protein kinase kinase 6 (2014), Plant Signal. Behav., 9, e28502.
[Wankhede 2013] Wankhede, D.P.; Misra, M.; Singh, P.; Sinha, A.K. Rice mitogen activated protein kinase kinase and mitogen activated protein kinase interaction network revealed by in-silico docking and yeast two-hybrid approaches (2013), PLoS ONE, 8, e65011.
[Kumar 2013] Kumar, K.; Sinha, A.K. Overexpression of constitutively active mitogen activated protein kinase kinase 6 enhances tolerance to salt stress in rice (2013), Rice (N.Y.), 6, 25.
[Kinoshita 2017] Kinoshita, T.; Hashimoto, T.; Sogabe, Y.; Fukada, H.; Matsumoto, T.; Sawa, M. High-resolution structure discloses the potential for allosteric regulation of mitogen-activated protein kinase kinase 7 (2017), Biochem. Biophys. Res. Commun., 493, 313-317 .
[Yang 2017] Yang, C.; Wang, R.; Gou, L.; Si, Y.; Guan, Q. Overexpression of Populus trichocarpa mitogen-activated protein kinase kinase4 enhances salt tolerance in tobacco (2017), Int. J. Mol. Sci., 18, 2090 .
[Chang 2017] Chang, Y.; Yang, H.; Ren, D.; Li, Y. Activation of ZmMKK10, a maize mitogen-activated protein kinase kinase, induces ethylene-dependent cell death (2017), Plant Sci., 264, 129-137 .